EC 3.1.1.6: acetylesterase (BRENDA) (part 1 of 5)
Reaction: An acetic ester + H2O = an alcohol + acetate
Class: Hydrolases > Acting on ester bonds > Carboxylic-ester hydrolases
Synonyms: More, Acetic ester hydrolase, Acetyl esterase, C-esterase, Chloroesterase, Citrus acetylesterase, p-nitrophenyl acetate esterase, HE, ACE, CE2, EST2, Est1, haemagglutinin-esterase, AE, GAE, geranyl acetate cleaving esterase, HerE, acetyl xylan esterase, Aes, EST-4, alpha/beta-acetylesterase, acetyl-esterase, acetic acid esterase, ragi acetic acid esterase, non-specific acetyl esterase, acetate ester-hydrolysing esterase, carbohydrate esterase, Aes1, BS2, C20orf3, 6-O-deacetylase, CE2B, CE2C, CE2A, Axe3, ESTK, TM0077, pectin acetylesterase, PAE1, CE16, carbohydrate acetylesterase, AcE1, Est24, CE16 acetyl esterase, CE16A, AE206, ybaC, acetylesterase CE16, PAE2, PAE3, PAE4, PAE5, PAE6, PAE7, PAE8, PAE9, PAE11
MetaCyc pathways: geranyl acetate biosynthesis; propane degradation I; sophorosyloxydocosanoate deacetylation
BRENDA pathways: non-pathway related

Protein:
- Talaromyces purpureogenus, Aspergillus niger, Bacillus pumilus, Rhodotorula mucilaginosa, Trichoderma reesei, Schizophyllum commune, Sus scrofa, Streptomyces olivochromogenes, Bos taurus, Antheraea polyphemus, Trypanosoma brucei, Candida bororiensis, Nocardia sp., Nocardia sp. LSU 169, Sclerotinia sp., Bacillus subtilis, Lactiplantibacillus plantarum, Streptomyces lividans, Aspergillus oryzae, Orpinomyces sp., Rhodococcus sp., Rhodococcus sp. H1, Meyerozyma guilliermondii, Meyerozyma guilliermondii NRRL Y-17257, Citrus sinensis, Escherichia coli, Acinetobacter sp., Acinetobacter sp. CGMCC 0789, Homo sapiens, Acetivibrio thermocellus, Cellvibrio japonicus, Salmonella enterica serovar Typhi Vi phage I, Salmonella enterica serovar Typhi Vi phage III, Salmonella enterica serovar Typhi Vi phage IV, Salmonella enterica serovar Typhi Vi phage V, Salmonella enterica serovar Typhi Vi phage VI, Salmonella enterica serovar Typhi Vi phage VII, Lichtheimia corymbifera, Lichtheimia corymbifera AS2, Thermotoga maritima, Podospora anserina, Podospora anserina DSM 980, Talaromyces pinophilus, Pseudomonas putida, Arabidopsis thaliana, Sinorhizobium meliloti, Xylaria polymorpha, Xylaria polymorpha A35 [Egana 1996, Kormelink 1993, Degrassi 1998, Lee 1987, Hakulinen 1998, Biely 1988, Pullan 1985, Johnson 1988, Poutanen 1988, Arav 1987, Vogt 1985, Schoebel 1980, Steiger 1980, Bucholtz 1976, Eubanks 1974, Oi 1974, Higerd 1973, Oterholm 1972, Pangborn 1996, Dupont 1996, Tenkanen 1995, Blum 1999, Linden 1994, Altaner 2003, Zhu 2003]
- further papers [Basaran 2000, Pasta 2004, Del Vecchio 2004, Qian 2004, Kremnicky 2004, Puchart 2007, Farias 2007, Bartsch 2008, Ilhan 2008, DAmbrosio 2008, Topakas 2010, Pickard 2010, Biely 2014, Kobayashi 2012, Zhou 2014, Levisson 2012, Puchart 2015, Uechi 2016, Millar 2017, Philippe 2017, Oh 2018, Watanabe 2015, Nghi 2015]
- CBS 1553; Kluyveromyces marxianus, Kluyveromyces marxianus CBS 1553 [Monti 2008]
- Kyokai 701; Saccharomyces cerevisiae [Kurita 2008]
- PC22; Streptomyces sp. [Chungool 2008]
- S85; Fibrobacter succinogenes, Fibrobacter succinogenes S85 [McDermid 1990]
- black cottonwood; Populus trichocarpa [Gou 2012]
- cultivars Italia, Rubi, Benitaka, and Brasil; Vitis vinifera [Orasmo 2007]
- cv. Nausica and Arancha; Cichorium intybus [Thonar 2006]
- different strains of respiratory and enteropathogenic viruses, bovine, isolated from nasal swab samples and lung tissues of feedlot cattle with acute respiratory tract disease, the viruses exhibiting distinct phenotype features from enteropathogenic bovine coronaviruses; Alphacoronavirus [Lin 2000]
- finger millet, also known as ragi, indigenous minor millet in india; Eleusine coracana [Latha 2007]
- gene ybaC; Escherichia coli [Del Vecchio 2006]
- palmarosa, 5 isozymes Est-A, Est-B, Est-C, Est-D, Est-E; Cymbopogon martinii [Dubey 2003]
- parsley; Petroselinum crispum [Matern 1983]
- recombinant protein; Escherichia coli [Gerber 2004]
- two isoenzymes; Marchantia polymorpha [Shimoda 2004]
- wild-type strain NBRC and EAL-6, a low-respiratory, petite mutant of strain NBRC; Wickerhamomyces anomalus [Kurita 2008]
- A0A0A7HLG5; Escherichia coli, Escherichia coli RB3 [Wu 2017, Wu 2018]
- aes (P23872); Escherichia coli [Kobayashi 2010]
- aes1 (A7J2C6); Trichoderma reesei, Trichoderma reesei anamorph Trichoderma reesei [Jamrichova 2015]
- aes1 (A7J2C6) (aes1 (A7J2C6): anamorph Trichoderma reesei, strain Rut-C30 (hypercellulolytic mutant of Trichoderma reesei QM 6a); aes1 (A7J2C6): Trichoderma reesei strain ATCC 56765); Trichoderma reesei [Li 2008]
- F2X2G0 (formerly termed Chrysosporium lucknowense C1); Thermothelomyces thermophilus, Thermothelomyces thermophilus C1 [Kool 2014]
- L7PYQ2; Pseudomonas sp., Pseudomonas sp. ECU1011 [Ju 2012]
- SMa1993 (Q92XZ6); Sinorhizobium meliloti [Oh 2016]

Reaction and mechanism:
- an acetic ester + H2O = an alcohol + acetate (active site serine, active site structure, reaction and ligand binding mechanism); Rhodococcus sp. [Zhu 2003]

Natural substrates and products:
- enzyme has receptor-destroying enzyme function; Alphacoronavirus [Lin 2000]
- new family of microbial esterases with hemicellulase activity for biodegradation of lignocellulose, complementary activity to acetylxylan esterase Axe1; Trichoderma reesei [Li 2008]
- an acetic ester + H2O -> an alcohol + acetate; Talaromyces pinophilus [Watanabe 2015]
- beechwood xylan + H2O -> ?; Pseudomonas putida [Millar 2017]
- geraniol acetate + H2O -> geraniol + acetate (enzyme plays a role in geraniol production and improving palmarosa oil quality during florescence development); Cymbopogon martinii [Dubey 2003]

Substrates and products:
- 1-(4-fluorophenyl)-1-(trifluoromethyl)prop-2-yn-1-yl acetate, 1-(4-chlorophenyl)-1-(trifluoromethyl)prop-2-yn-1-yl acetate, 1-(4-methylphenyl)-1-(trifluoromethyl)prop-2-yn-1-yl acetate, 1-(3-fluorophenyl)-1-(trifluoromethyl)prop-2-yn-1-yl acetate, 1-(3,4-difluorophenyl)-1-(trifluoromethyl)prop-2-yn-1-yl acetate are substrates of double mutant E188W/M193C, conversion with inversed enantioselectivity; Bacillus subtilis [Bartsch 2008]
- 1-phenyl-1-(trifluoromethyl)but-2-yn-1-yl acetate and 1-phenyl-1-(trifluoromethyl)prop-2-en-1-yl acetate are no substrates of neither wild-type nor any mutant; Bacillus subtilis [Bartsch 2008]
- EST2 shows lower activity and enantioselectivity towards (R,S)-1,2-O-isopropylidene glycol acetate as substrate than EST1; Kluyveromyces marxianus, Kluyveromyces marxianus CBS 1553 [Monti 2008]
- acetylesterases generally prefer aliphatic substrates involving acetic acid; Vitis vinifera [Orasmo 2007]
- activated Sepharose CL6B-bound activity, pH 8; Escherichia coli [DAmbrosio 2008]
- activity of EST1 only on short chain triglyceride substrates; Kluyveromyces marxianus, Kluyveromyces marxianus CBS 1553 [Monti 2008]
- isoamyl acetate and ethyl acetate-synthesizing esterase activities in mutant strain 100fold less than respective acetate ester-hydrolysing esterase activities; Wickerhamomyces anomalus [Kurita 2008]
- no activity is detected on xylan or acetylated xylan or N-acetyl-D-glucosamine; Thermotoga maritima [Levisson 2012]
- no activity of EST1 on p-nitrophenyl butyrate, p-nitrophenyl caproate, p-nitrophenyl caprylate, p-nitrophenyl laurate and p-nitrophenyl palmitate; Kluyveromyces marxianus, Kluyveromyces marxianus CBS 1553 [Monti 2008]
- no activity of EST1 on triacylglyceride esters tricaprylin and triolein; Kluyveromyces marxianus, Kluyveromyces marxianus CBS 1553 [Monti 2008]
- no activity on p-nitrophenyl-beta-D-xylopyranoside and p-nitrophenyl-alpha-L-arabinofuranoside and no xylanolytic activity; Streptomyces sp. [Chungool 2008]
- no activity with 1-naphthyl phosphate, 4-methylumbelliferyl phosphate, linalyl acetate, alpha-terpinyl acetate, glyceryl trioleate, fish oil, or olive oil; Sinorhizobium meliloti [Oh 2016]
- no activity with 4-nitrophenyl octanoate. The enzyme does not exhibit de-esterification activity toward an acetylated xylooligosaccharide extracted from hot-water treated eucalyptus; Talaromyces pinophilus [Watanabe 2015]
- no transacetylation occurs with vinyl acetate and D-xylose, xylobiose, methyl 6-O-methyl-alpha-D-glucopyranoside, 6-O-methyl D-glucopyranose, and methyl beta-D-xylopyranoside; Acetivibrio thermocellus, Cellvibrio japonicus [Topakas 2010]
- removal of acetyl group in 3-position of beta-lactams with 98% conversion and 91-93% product yield; Citrus sinensis [Pasta 2004]
- size of residue at position 188 (from Asp to Trp) determines enantioselectivity and -preference; Bacillus subtilis [Bartsch 2008]
- substrate specificity and regioselectivity, deacetylation activity of the enzyme is not restricted to polymers with beta-1,4 glycosidic bonds, no activity with cellulose sulfate, the enzyme enhances endoglucanase, but is itself not influenced by endoglucanase; Aspergillus niger [Altaner 2003]
- the enzyme deacetylates cereal products like water soluble polysaccharides such as ragi, wheat, larch wood xylan, and gum karaya, the enzyme cleaves the acetyl groups substituted at O-2/O-3 of the xylan backbone of arabinoxylans and is known to modulate their functional properties; Eleusine coracana [Latha 2007]
- the enzyme does not attack the 3-O-acetyl group of xylopyranosyl residues carrying 4-O-methyl-D-glucuronic acid at position 2; Podospora anserina, Podospora anserina DSM 980 [Puchart 2015]
- the enzyme has no activity toward 4-nitrophenyl valerate, 4-nitrophenyl caproate, 4-nitrophenyl palmitate, 4-nitrophenyl benzoate, 4-nitrophenyl phosphate, methyl benzoate, methyl 4-hydroxybenzoate, or methyl cyclohexane-1-carboxylate; Pseudomonas putida [Millar 2017]
- the enzyme has no activity with acetylated xylans; Talaromyces pinophilus [Uechi 2016]
- the enzyme shows a strong preference for deacetylation of the 6-position in aldohexoses. Xylose and xylooligosaccharides do not serve as acetyl group acceptors; Acetivibrio thermocellus, Cellvibrio japonicus [Topakas 2010]
- the enzyme, feruloyl esterase AoFae, behaves as a non-specific acetyl esterase rather than a feruloyl esterase, with a preference for 2-O-acetyl-beta-D-xylopyranoside, AoFae shows only a very weak activity on feruloyl esters; Aspergillus oryzae [Puchart 2007]
- (4R)-hydroxy-3-methyl-2-(2-propynyl)-cyclopent-2-enone acetate + H2O -> ? (highly enantioselective enzyme, enantioselectivity raises by 1.2fold from 16 to 20 when reaction temperature is raised from 30°C to 60°C. Both enantioselectivity and activity are raised by addition of the cationic detergent benzethonium chloride); Acinetobacter sp., Acinetobacter sp. CGMCC 0789 [Qian 2004]
- (acetyloxy)(phenyl)acetic acid + H2O -> (S)-mandelic acid + (2R)-(acetyloxy)(phenyl)ethanoic acid; Pseudomonas sp., Pseudomonas sp. ECU1011 [Ju 2012]
- (R)-1,2-O-isopropylidene glycol acetate + H2O -> (R)-1,2-O-isopropylidene glycol + acetate; Kluyveromyces marxianus [Monti 2008]
- (R,S)-1,2-O-isopropylidene glycol butyrate + H2O -> (R)-1,2-O-isopropylidene glycol + butyrate (fresh bacterial cells or purified EST1 (0.01 micromol p-nitrophenol/min), 28°C, pH 8, 5% (v/v) glycerol, 1 mM EDTA, 1 mM dithiothreitol; product: low enantioselectivity (enantiomeric ratio E: 2.5 for EST1, E: 2.5 for whole cells)); Kluyveromyces marxianus [Monti 2008]
- (R,S)-1,2-O-isopropylidene glycol caproate + H2O -> (R)-1,2-O-isopropylidene glycol + caproate (fresh bacterial cells or purified EST1 (0.01 micromol p-nitrophenol/min), 28°C, pH 8, 5% (v/v) glycerol, 1 mM EDTA, 1 mM dithiothreitol; product: no enantioselectivity by EST1 (enantiomeric ratio E: 1) compared to E: 2.8 for whole cells); Kluyveromyces marxianus [Monti 2008]
- 1-naphthol acetate + H2O -> 1-naphthol + acetate; Bacillus pumilus, Antheraea polyphemus, Aspergillus niger, Lactiplantibacillus plantarum [Degrassi 1998, Vogt 1985, Schoebel 1980, Oterholm 1972]
- 1-naphthyl acetate + H2O -> 1-naphthol + acetate; Meyerozyma guilliermondii, Meyerozyma guilliermondii NRRL Y-17257, Vitis vinifera, Thermotoga maritima [Basaran 2000, Orasmo 2007, Levisson 2012]
- 1-naphthyl acetate + H2O -> 1-naphthol + acetate (highest activity (100%)); Sinorhizobium meliloti [Oh 2016]
- 1-naphthyl acetate + H2O -> 1-naphthol + acetate (product: product determination by NMR and mass spectroscopy); Eleusine coracana [Latha 2007]
- 1-naphthyl butyrate + H2O -> 1-naphthol + butyrate (36% activity compared to 1-naphthyl acetate); Sinorhizobium meliloti [Oh 2016]
- 1-phenyl-1-(trifluoromethyl)prop-2-yn-1-yl acetate + H2O -> 1-phenyl-1-(trifluoromethyl)prop-2-yn-1-ol + acetate (determination of enantiopreference, wild-type R enantioselectivity is 42; product: spectrophotometric assay coupling released acetate to NADH generation); Bacillus subtilis [Bartsch 2008]
- 13-(6,6'-diacetyl)sophorosyloxydocosanoic acid + H2O -> ?; Candida bororiensis [Bucholtz 1976]
- 2-benzylcyclohex-1-en-1-yl acetate + H2O -> 2-benzylcyclohexanone + acetate (isoenzyme Est I, 99% conversion of substrate with 99% S-configuration of product); Marchantia polymorpha [Shimoda 2004]
- 2-benzylcyclohex-1-en-1-yl acetate + H2O -> 2-benzylcyclohexanone + acetate (isoenzyme Est II, 11% conversion of substrate with R-configuration of product); Marchantia polymorpha [Shimoda 2004]
- 2-ethylcyclohex-1-en-1-yl acetate + H2O -> 2-ethylcyclohexanone + acetate (isoenzyme Est I, 99% conversion of substrate with 99% S-configuration of product); Marchantia polymorpha [Shimoda 2004]
- 2-isopropylcyclohex-1-en-1-yl acetate + H2O -> 2-isopropylcyclohexanone + acetate (isoenzyme Est I, 10% conversion of substrate with R-configuration of product); Marchantia polymorpha [Shimoda 2004]
- 2-methylcyclohex-1-en-1-yl acetate + H2O -> (S)-2-methylcyclohexanone + acetate (isoenzyme Est I, 99% conversion of substrate with 99% S-configuration of product); Marchantia polymorpha [Shimoda 2004]
- 2-n-pentylcyclohex-1-en-1-yl acetate + H2O -> 2-n-pentylcyclohexanone + acetate (isoenzyme Est I, 20% conversion of substrate with R-configuration of product); Marchantia polymorpha [Shimoda 2004]
- 2-n-pentylcyclohex-1-en-1-yl acetate + H2O -> 2-n-pentylcyclohexanone + acetate (isoenzyme Est II, 16% conversion of substrate with S-configuration of product); Marchantia polymorpha [Shimoda 2004]
- 2-n-propylcyclohex-1-en-1-yl acetate + H2O -> 2-n-propylcyclohexanone + acetate (isoenzyme Est I, 99% conversion of substrate with 99% R-configuration of product); Marchantia polymorpha [Shimoda 2004]
- 2-naphthol acetate + H2O -> 2-naphthol + acetate; Antheraea polyphemus, Bacillus subtilis [Vogt 1985, Higerd 1973]
- 2-naphthyl acetate + H2O -> 2-naphthol + acetate; Vitis vinifera, Populus trichocarpa [Orasmo 2007, Gou 2012]
- 2-naphthyl acetate + H2O -> 2-naphthol + acetate (about 40% activity compared to 1-naphthyl acetate); Sinorhizobium meliloti [Oh 2016]
- 2-O-acetyl 4-nitrophenyl beta-D-xylopyranoside + H2O -> ?; Acetivibrio thermocellus, Cellvibrio japonicus [Topakas 2010]
- 2-O-acetyl-4-nitrophenyl beta-D-xylopyranoside + H2O -> ?; Thermotoga maritima [Levisson 2012]
- 2-t-butylcyclohex-1-en-1-yl acetate + H2O -> 2-t-butylcyclohexanone + acetate (isoenzyme Est I, 21% conversion of substrate with S-configuration of product); Marchantia polymorpha [Shimoda 2004]
- 2-t-butylcyclohex-1-en-1-yl acetate + H2O -> 2-t-butylcyclohexanone + acetate (isoenzyme Est II, 20% conversion of substrate with R-configuration of product); Marchantia polymorpha [Shimoda 2004]
- 3,6-diacetylmorphine + H2O -> morphine + acetate (i.e. heroin, rapid spontaneous hydrolysis of the instable 3-acetyl group); Rhodococcus sp., Rhodococcus sp. H1 [Zhu 2003]
- 3-O-acetyl 4-nitrophenyl beta-D-xylopyranoside + H2O -> ?; Acetivibrio thermocellus, Cellvibrio japonicus [Topakas 2010]
- 3-O-acetyl-4-nitrophenyl beta-D-xylopyranoside + H2O -> ?; Thermotoga maritima [Levisson 2012]
- 3-O-methyl-D-glucopyranoside + vinyl acetate -> 6-O-acetyl-3-O-methyl-D-glucopyranoside + vinyl alcohol; Acetivibrio thermocellus, Cellvibrio japonicus [Topakas 2010]
- 4-acetoxybenzoic acid + H2O -> 4-hydroxybenzoate + acetate; Pseudomonas putida [Millar 2017]
- 4-methylumbelliferone + H2O -> ?; Trypanosoma brucei [Steiger 1980]
- 4-methylumbelliferyl acetate + H2O -> 4-methylumbelliferone + acetate; Sinorhizobium meliloti [Oh 2016]
- 4-methylumbelliferyl acetate + H2O -> ?; Bacillus pumilus, Schizophyllum commune, Trypanosoma brucei [Degrassi 1998, Biely 1988, Steiger 1980]
- 4-nitrophenyl 2-O-acetyl-beta-D-xylopyranoside + H2O -> 4-nitrophenyl-beta-D-xylopyranoside + acetate; Podospora anserina, Podospora anserina DSM 980 [Puchart 2015]
- 4-nitrophenyl 3-O-acetyl-beta-D-xylopyranoside + H2O -> 4-nitrophenyl-beta-D-xylopyranoside + acetate; Podospora anserina [Puchart 2015]
- 4-nitrophenyl 4-O-acetyl-beta-D-xylopyranoside + H2O -> 4-nitrophenyl-beta-D-xylopyranoside + acetate; Podospora anserina [Puchart 2015]
- 4-nitrophenyl acetate + H2O -> 4-nitrophenol + acetate; Trichoderma reesei, Lichtheimia corymbifera, Lichtheimia corymbifera AS2, Thermotoga maritima, Pseudomonas putida, Xylaria polymorpha, Xylaria polymorpha A35, Escherichia coli, Escherichia coli RB3 [Li 2008, Zhou 2014, Levisson 2012, Millar 2017, Nghi 2015, Wu 2017, Wu 2018]
- 4-nitrophenyl acetate + H2O -> 4-nitrophenol + acetate (5 min, 30°C, pH 5.8, for kinetic analyses: 0.05-5 mM substrate in 100 mM sodium phosphate buffer; product: analysis by spectrophotometry at 410 nm); Trichoderma reesei [Li 2008]
- 4-nitrophenyl acetate + H2O -> 4-nitrophenol + acetate (determination of specific activity); Bacillus subtilis [Bartsch 2008]
- 4-nitrophenyl acetate + H2O -> 4-nitrophenol + acetate (highest activity); Podospora anserina, Podospora anserina DSM 980, Talaromyces pinophilus [Puchart 2015, Watanabe 2015]
- 4-nitrophenyl acetate + H2O -> 4-nitrophenol + acetate (product: product determination by NMR and mass spectroscopy); Eleusine coracana [Latha 2007]
- 4-nitrophenyl acetate + H2O -> 4-nitrophenol + acetate (serine esterase activity); Alphacoronavirus [Lin 2000]
- 4-nitrophenyl beta-D-glucopyranoside + vinyl acetate -> 4-nitrophenyl 3-O-acetyl-beta-D-glucopyranoside + vinyl alcohol (yield is 70.2%); Trichoderma reesei [Kremnicky 2004]
- 4-nitrophenyl beta-D-xylopyranoside + H2O -> 4-nitrophenyl D-xylopyranose (4 mM substrate, position-specificity, hydrolysis activity is specific for 3-, and 4-O-acetyl 4-nitrophenyl-beta-D-xylopyranoside, 2-O-acetyl 4-nitrophenyl-beta-D-xylopyranoside is a bad substrate; product: beta-xylosidase-coupled assay); Trichoderma reesei [Li 2008]
- 4-nitrophenyl butyrate + H2O -> 4-nitrophenol + butyrate; Escherichia coli, Talaromyces pinophilus [Kobayashi 2010, Kobayashi 2012, Watanabe 2015]
- 4-nitrophenyl butyrate + H2O -> 4-nitrophenol + butyrate (5 min, 30°C, pH 5.8); Trichoderma reesei [Li 2008]
- 4-nitrophenyl butyrate + H2O -> 4-nitrophenol + butyrate (lowest activity); Podospora anserina, Podospora anserina DSM 980 [Puchart 2015]
- 4-nitrophenyl formate + H2O -> 4-nitrophenol + formate (5 min, 30°C, pH 5.8); Trichoderma reesei [Li 2008]
- 4-nitrophenyl hexanoate + H2O -> 4-nitrophenol + hexanoate; Escherichia coli [Farias 2007]
- 4-nitrophenyl propionate + H2O -> 4-nitrophenol + propionate; Thermotoga maritima, Podospora anserina, Podospora anserina DSM 980 [Levisson 2012, Puchart 2015]
- 4-nitrophenyl-2-O-acetyl-alpha-L-arabinofuranoside + H2O -> 4-nitrophenyl-alpha-L-arabinofuranoside + acetate; Aspergillus oryzae [Puchart 2007]
- 4-nitrophenyl-2-O-acetyl-beta-D-xylopyranoside + H2O -> 4-nitrophenyl-beta-D-xylopyranoside + acetate (preferred substrate); Aspergillus oryzae [Puchart 2007]
- 4-nitrophenyl-3-O-acetyl-beta-D-xylopyranoside + H2O -> 4-nitrophenyl-beta-D-xylopyranoside + acetate; Aspergillus oryzae [Puchart 2007]
- 4-nitrophenyl-4-O-acetyl-beta-D-xylopyranoside + H2O -> 4-nitrophenyl-beta-D-xylopyranoside + acetate; Aspergillus oryzae [Puchart 2007]
- 4-nitrophenyl-5-O-acetyl-alpha-L-arabinofuranoside + H2O -> 4-nitrophenyl-alpha-L-arabinofuranoside + acetate; Aspergillus oryzae [Puchart 2007]
- 4-nitrophenyl-butanoate + H2O -> 4-nitrophenol + butanoate; Escherichia coli [Farias 2007]
- 4-O-acetyl 4-nitrophenyl beta-D-xylopyranoside + H2O -> ?; Acetivibrio thermocellus, Cellvibrio japonicus [Topakas 2010]
- 4-O-acetyl-4-nitrophenyl beta-D-xylopyranoside + H2O -> ?; Thermotoga maritima [Levisson 2012]
- 6-acetylmorphine + H2O -> morphine + acetate (substrate specificity); Rhodococcus sp., Rhodococcus sp. H1 [Zhu 2003]
- 6-O-acetyl-D-mannopyranose + H2O -> ?; Cellvibrio japonicus [Topakas 2010]
- 6-O-acetyl-D-mannopyranoside + H2O -> ?; Acetivibrio thermocellus [Topakas 2010]
- 7-aminocephalosporanic acid + H2O -> ?; Thermotoga maritima [Levisson 2012]
- 7-aminocephalosporanic acid + H2O -> deacetylated 7-aminocephalosporanic acid + acetate; Citrus sinensis [Pasta 2004]
- 9-O-acetyl sialic acid + H2O -> sialic acid + acetate; Alphacoronavirus [Lin 2000]
- [(4S)-2,2-dimethyl-1,3-dioxolan-4-yl]methyl acetate + H2O -> [(4R)-2,2-dimethyl-1,3-dioxolan-4-yl]methanol + acetate (fresh bacterial cells or purified enzyme (EST1 or EST2, 0.01 micromol p-nitrophenol/min), 20°C, pH 8, 5% (v/v) glycerol, 1 mM EDTA, 1 mM dithiothreitol; product: high enantioselectivity (enantiomeric ratio E: 20 for EST1, E: 15 for whole cells), thin-layer chromatography, enantiomeric composition of reactants controlled by gas chromatography, acetate detection spectrophotometrically through NADH absorbance at 340 nm); Kluyveromyces marxianus [Monti 2008]
- acetyl alginate + H2O -> alginate + acetate; Sinorhizobium meliloti [Oh 2016]
- acetyl xylan + H2O -> xylan + acetate (from beech wood or oat spelt); Aspergillus niger [Altaner 2003]

References:
[Egana 1996] Egana, L.; Gutierrez, R.; Caputo, V.; Peirano, A.; Steiner, J.; Eyzaguirre, J. Purification and characterization of two acetyl xylan esterases from Penicillium purpurogenum (1996), Biotechnol. Appl. Biochem., 24, 33-39.
[Kormelink 1993] Kormelink, F.J.M.; Lefebvre, B.; Strozyk, F.; Voragen, A.G.J. Purification and characterization of an acetyl xylan esterase from Aspergillus niger (1993), J. Biotechnol., 27, 267-282.
[Degrassi 1998] Degrassi, G.; Okeke, B.C.; Bruschi, C.V.; Venturi, V. Purification and characterization of an acetyl xylan esterase from Bacillus pumilus (1998), Appl. Environ. Microbiol., 64, 789-792.
[McDermid 1990] McDermid, K.P.; Forsberg, C.W.; MacKenzie, C.R. Purification and properties of an acetylxylan esterase from Fibrobacter succinogenes S85 (1990), Appl. Environ. Microbiol., 56, 3805-3810.
[Lee 1987] Lee, H.; To, R.J.B.; Latta, R.K.; Biely, P.; Schneider, H. Some properties of extracellular acetylxylan esterase produced by the yeast Rhodotorula mucilaginosa (1987), Appl. Environ. Microbiol., 53, 2831-2834.
[Hakulinen 1998] Hakulinen, N.; Tenkanen, M.; Rouvinen, J. Crystallization and preliminary X-ray diffraction studies of the catalytic core of acetyl xylan esterase from Trichoderma reesei (1998), Acta Crystallogr. Sect. D, 54, 430-432.
[Biely 1988] Biely, P.; MacKenzie, C.R.; Schneider, H. Acetylxylan esterase of Schizophyllum commune (1988), Methods Enzymol., 160, 700-707.
[Pullan 1985] Pullan, L.M.; Noltmann, E.A. Purification and properties of pig muscle carbonic anhydrase III (1985), Biochim. Biophys. Acta, 839, 147-154.
[Johnson 1988] Johnson, K.G.; Fontana, J.D.; MacKenzie, C.R. Measurement of acetylxylan esterase in Streptomyces (1988), Methods Enzymol., 160, 551-560.
[Matern 1983] Matern, U. Acylhydrolases from parsley (Petroselinum hortense). Relative distribution and properties of four esterases hydrolyzing malonic acid hemiesters of flavonoid glucosides (1983), Arch. Biochem. Biophys., 224, 261-271.
[Poutanen 1988] Poutanen, K.; Sundberg, M. An acetyl esterase of Trichoderma reesei and its role in the hydrolysis of acetyl xylans (1988), Appl. Microbiol. Biotechnol., 28, 419-424.
[Arav 1987] Arav, R.; Rimon, S. Purification and characterization of acetyl esterase from bull testes (1987), Biochim. Biophys. Acta, 916, 313-320.
[Vogt 1985] Vogt, R.G.; Riddiford, L.M.; Prestwich, G.D. Kinetic properties of a sex pheromone-degrading enzyme: the sensillar esterase of Antheraea polyphemus (1985), Proc. Natl. Acad. Sci. USA, 82, 8827-8831.
[Schoebel 1980] Schoebel, B.; Pollmann, W. Isolierung und Charakterisierung einer Acetylester-Hydrolase aus Aspergillus niger (1980), Z. Naturforsch. C, 35, 696-698.
[Steiger 1980] Steiger, R.F.; Opperdoes, F.R.; Bontemps, J. Subcellular fractionation of Trypanosoma brucei bloodstream forms with special reference to hydrolases (1980), Eur. J. Biochem., 105, 163-175.
[Bucholtz 1976] Bucholtz, M.L.; Light, R.J. Hydrolysis of 13-sophorosyloxydocosanoic acid esters by acetyl- and carboxylesterases isolated from Candida bororiensis (1976), J. Biol. Chem., 251, 431-437.
[Eubanks 1974] Eubanks, E.F.; Forney, F.W.; Larson, A.D. Purification and characterization of the nocardial acetylesterase involved in 2-butanone degradation (1974), J. Bacteriol., 120, 1133-1143.
[Oi 1974] Oi, S. Physical and chemical properties of crystalline acetylesterase from Sclerotinia fungus (1974), Agric. Biol. Chem., 38, 809-816.
[Higerd 1973] Higerd, T.B.; Spizizen, J. Isolation of two acetyl esterases from extracts of Bacillus subtilis (1973), J. Bacteriol., 114, 1184-1192.
[Oterholm 1972] Oterholm, A.; Witter, L.D.; Ordal, Z.J. Purification and properties of an acetyl ester hydrolase (acetylesterase) from Lactobacillus plantarum (1972), J. Dairy Sci., 55, 8-13.
[Pangborn 1996] Pangborn, W.; Erman, M.; Li, N.; Burkhart, B.M.; Pletnev, V.Z.; Duax, W.L.; Gutierrez, R.; Peirano, A.; Eyzaguirre, J.; Thiel, D.J.; Ghosh, D. Characterization of crystals of Penicillium purpurogenum acetyl xylan esterase from high-resolution x-ray diffraction (1996), Proteins, 24, 523-524.
[Dupont 1996] Dupont, C.; Daigneault, N.; Shareck, F.; Morosoli, R.; Kluepfel, D. Purification and characterization of an acetyl xylan esterase produced by Streptomyces lividans (1996), Biochem. J., 319, 881-886.
[Tenkanen 1995] Tenkanen, M.; Thornton, J.; Viikari, L. An acetylglucomannan esterase of Aspergillus oryzae; purification, characterization and role in the hydrolysis of O-acetyl-galactoglucomannan (1995), J. Biotechnol., 42, 197-206.
[Blum 1999] Blum, D.L.; Li, X.L.; Chen, H.; Ljungdahl, L.G. Characterization of an acetyl xylan esterase from the anaerobic fungus Orpinomyces sp. strain PC-2 (1999), Appl. Environ. Microbiol., 65, 3990-3995.
[Linden 1994] Linden, J.; Samara, M.; Decker, S.; Johnson, E.; Boyer, M.; Pecs, M.; Adney, W.; Himmel, M. Purification and characterization of an acetyl esterase from Aspergillus niger (1994), Appl. Biochem. Biotechnol., 45, 383-393.
[Altaner 2003] Altaner, C.; Saake, B.; Puls, J. Specificity of an Aspergillus niger esterase deacetylating cellulose acetate (2003), Cellulose, 10, 85-95.
[Zhu 2003] Zhu, X.; Larsen, N.A.; Basran, A.; Bruce, N.C.; Wilson, I.A. Observation of an arsenic adduct in an acetyl esterase crystal structure (2003), J. Biol. Chem., 278, 2008-2014.
[Lin 2000] Lin, X.Q.; Chouljenko, V.N.; Kousoulas, K.G.; Storz, J. Temperature-sensitive acetylesterase activity of haemagglutinin-esterase specified by respiratory bovine coronaviruses (2000), J. Med. Microbiol., 49, 1119-1127.
[Basaran 2000] Basaran, P.; Hang, Y.D. Purification and characterization of acetyl esterase from Candida guilliermondii (2000), Lett. Appl. Microbiol., 30, 167-171.
[Dubey 2003] Dubey, V.S.; Bhalla, R.; Luthra, R. An esterase is involved in geraniol production during palmarosa inflorescence development (2003), Phytochemistry, 63, 257-264.
[Gerber 2004] Gerber, K.; Schiefner, A.; Seige, P.; Diederichs, K.; Boos, W.; Welte, W. Crystallization and preliminary x-ray analysis of Aes, an acetyl-esterase from Escherichia coli (2004), Acta Crystallogr. Sect. D, D60, 531-533.
[Pasta 2004] Pasta, P.; Verga, R.; Zambianchi, F.; Daminati, M. Acetyl esterase from Mediterranean oranges: Partial purification, immobilization and biotransformations (2004), Biocatal. Biotransform., 22, 221-224.
[Del Vecchio 2004] Del Vecchio, P.; Graziano, G.; Granata, V.; Farias, T.; Barone, G.; Mandrich, L.; Rossi, M.; Manco, G. Denaturant-induced unfolding of the acetyl-esterase from Escherichia coli (2004), Biochemistry, 43, 14637-14643.
[Thonar 2006] Thonar, C.; Liners, F.; Van Cutsem, P. Polymorphism and modulation of cell wall esterase enzyme activities in the chicory root during the growing season (2006), J. Exp. Bot., 57, 81-89.
[Qian 2004] Qian, J.H.; Xu, J.H. Catalytic performance of a highly enantioselective (R)-ester hydrolase from a new isolate Acinetobacter sp. CGMCC 0789 (2004), J. Mol. Catal. B, 27, 227-232.
[Shimoda 2004] Shimoda, K.; Kubota, N.; Hirata, T.; Kawano, T. Asymmetric transformation of enol acetates with esterases from Marchantia polymorpha (2004), J. Mol. Catal. B, 29, 123-127.
[Kremnicky 2004] Kremnicky, L.; Mastihuba, V.; Cote, G.L. Trichoderma reesei acetyl esterase catalyzes transesterification in water (2004), J. Mol. Catal. B, 30, 229-239.
[Orasmo 2007] Orasmo, G.R.; Oliveira-Collet, S.A.; Lapenta, A.S.; de Fatima P. S. Machado, M. Biochemical and genetic polymorphisms for carboxylesterase and acetylesterase in grape clones of Vitis vinifera L. (Vitaceae) cultivars (2007), Biochem. Genet., 45, 663-670.
[Latha 2007] Latha, G.M.; Muralikrishna, G. Purification and partial characterization of acetic acid esterase from malted finger millet (Eleusine coracana, Indaf-15) (2007), J. Agric. Food Chem., 55, 895-902.
[Puchart 2007] Puchart, V.; Vrsanska, M.; Mastihubova, M.; Topakas, E.; Vafiadi, C.; Faulds, C.B.; Tenkanen, M.; Christakopoulos, P.; Biely, P. Substrate and positional specificity of feruloyl esterases for monoferuloylated and monoacetylated 4-nitrophenyl glycosides (2007), J. Biotechnol., 127, 235-243.
[Farias 2007] Farias, T.; Mandrich, L.; Rossi, M.; Manco, G. Biochemical and thermostability features of acetyl esterase Aes from Escherichia coli (2007), Protein Pept. Lett., 14, 165-169.
[Del Vecchio 2006] Del Vecchio, P.; Graziano, G.; Barone, G.; Mandrich, L.; Rossi, M.; Manco, G. Temperature-induced denaturation of Aes acetyl-esterase from Escherichia coli (2006), Thermochim. Acta, 441, 144-149.
[Bartsch 2008] Bartsch, S.; Kourist, R.; Bornscheuer, U.T. Complete inversion of enantioselectivity towards acetylated tertiary alcohols by a double mutant of a Bacillus subtilis esterase (2008), Angew. Chem. Int. Ed. Engl., 47, 1508-1511.
[Li 2008] Li, X.L.; Skory, C.D.; Cotta, M.A.; Puchart, V.; Biely, P. Novel family of carbohydrate esterases, based on identification of the Hypocrea jecorina acetyl esterase gene (2008), Appl. Environ. Microbiol., 74, 7482-7489.
[Ilhan 2008] Ilhan, A.; Gartner, W.; Nabokikh, A.; Daneva, T.; Majdic, O.; Cohen, G.; Boehmig, G.A.; Base, W.; Hoerl, W.H.; Wagner, L. Localization and characterization of the novel protein encoded by C20orf3 (2008), Biochem. J., 414, 485-495.
[Kurita 2008] Kurita, O. Increase of acetate ester-hydrolyzing esterase activity in mixed cultures of Saccharomyces cerevisiae and Pichia anomala (2008), J. Appl. Microbiol., 104, 1051-1058.
[Monti 2008] Monti, D.; Ferrandi, E.E.; Righi, M.; Romano, D.; Molinari, F. Purification and characterization of the enantioselective esterase from Kluyveromyces marxianus CBS 1553 (2008), J. Biotechnol., 133, 65-72.
[DAmbrosio 2008] DAmbrosio, C.; Mandrich, L.; Rossi, M.; Scaloni, A.; Manco, G. A proteomic approach to study Escherichia coli. Acetyl esterase interactors unveil a sequence motif involved in protein-protein interaction (2008), Protein Pept. Lett., 15, 333-340.
[Chungool 2008] Chungool, W.; Thongkam, W.; Raweesri, P.; Thamchaipenet, A.; Pinphanichakarn, P. Production, purification, and characterization of acetyl esterase from Streptomyces sp. PC22 and its action in cooperation with xylanolytic enzymes on xylan degradation (2008), World J. Microbiol. Biotechnol., 24, 549-556.
[Topakas 2010] Topakas, E.; Kyriakopoulos, S.; Biely, P.; Hirsch, J.; Vafiadi, C.; Christakopoulos, P. Carbohydrate esterases of family 2 are 6-O-deacetylases (2010), FEBS Lett., 584, 543-548.
[Pickard 2010] Pickard, D.; Toribio, A.L.; Petty, N.K.; van Tonder, A.; Yu, L.; Goulding, D.; Barrell, B.; Rance, R.; Harris, D.; Wetter, M.; Wain, J.; Choudhary, J.; Thomson, N.; Dougan, G. A conserved acetyl esterase domain targets diverse bacteriophages to the Vi capsular receptor of Salmonella enterica serovar Typhi (2010), J. Bacteriol., 192, 5746-5754.
[Kobayashi 2010] Kobayashi, R.; Hirano, N.; Kanaya, S.; Saito, I.; Haruki, M. Enhancement of the enzymatic activity of Escherichia coli acetyl esterase by random mutagenesis (2010), J. Mol. Catal. B, 67, 155-161.
[Biely 2014] Biely, P.; Cziszarova, M.; Agger, J.W.; Li, X.L.; Puchart, V.; Vrsanska, M.; Eijsink, V.G.; Westereng, B. Trichoderma reesei CE16 acetyl esterase and its role in enzymatic degradation of acetylated hemicellulose (2014), Biochim. Biophys. Acta, 1840, 516-525.
[Ju 2012] Ju, X.; Yu, H.; Pan, J.; Xu, J. Improved production of Pseudomonas sp. ECU1011 acetyl esterase by medium design and fed-batch fermentation (2012), Bioprocess Biosyst. Eng., 35, 323-331.
[Kobayashi 2012] Kobayashi, R.; Hirano, N.; Kanaya, S.; Haruki, M. Enhancement of the enzymatic activity of Escherichia coli acetyl esterase by a double mutation obtained by random mutagenesis (2012), Biosci. Biotechnol. Biochem., 76, 2082-2088.
[Kool 2014] Kool, M.M.; Schols, H.A.; Wagenknecht, M.; Hinz, S.W.; Moerschbacher, B.M.; Gruppen, H. Characterization of an acetyl esterase from Myceliophthora thermophila C1 able to deacetylate xanthan (2014), Carbohydr. Polym., 111, 222-229.
[Gou 2012] Gou, J.Y.; Miller, L.M.; Hou, G.; Yu, X.H.; Chen, X.Y.; Liu, C.J. Acetylesterase-mediated deacetylation of pectin impairs cell elongation, pollen germination, and plant reproduction (2012), Plant Cell, 24, 50-65.
[Zhou 2014] Zhou, W.; Liu, X.; Ye, L.; Feng, M.; Zhou, P.; Shi, X. The biotransformation of astragalosides by a novel acetyl esterase from Absidia corymbifera AS2 (2014), Process Biochem., 49, 1464-1471.
[Levisson 2012] Levisson, M.; Han, G.W.; Deller, M.C.; Xu, Q.; Biely, P.; Hendriks, S.; Ten Eyck, L.F.; Flensburg, C.; Roversi, P.; Miller, M.D.; McMullan, D.; von Delft, F.; Kreusch, A.; Deacon, A.M.; van der Oost, J.; Lesley, S.A.; Elsliger, M.A.; Kengen, S.W.; Wilson, I.A. Functional and structural characterization of a thermostable acetyl esterase from Thermotoga maritima (2012), Proteins, 80, 1545-1559.
[Puchart 2015] Puchart, V.; Berrin, J.G.; Haon, M.; Biely, P. A unique CE16 acetyl esterase from Podospora anserina active on polymeric xylan (2015), Appl. Microbiol. Biotechnol., 99, 10515-10526 .
[Uechi 2016] Uechi, K.; Kamachi, S.; Akita, H.; Mine, S.; Watanabe, M. Crystal structure of an acetyl esterase complexed with acetate ion provides insights into the catalytic mechanism (2016), Biochem. Biophys. Res. Commun., 477, 383-387 .
[Millar 2017] Millar, R.; Rahmanpour, R.; Yuan, E.W.J.; White, C.; Bugg, T.D.H. Esterase EstK from Pseudomonas putida mt-2 An enantioselective acetylesterase with activity for deacetylation of xylan and poly(vinylacetate) (2017), Biotechnol. Appl. Biochem., 64, 803-809 .
[Philippe 2017] Philippe, F.; Pelloux, J.; Rayon, C. Plant pectin acetylesterase structure and function new insights from bioinformatic analysis (2017), BMC Genomics, 18, 456 .
[Oh 2018] Oh, C.; Ryu, B.; Yoo, W.; Nguyen, D.; Kim, T.; Ha, S.; Doohun Kim, T.; Kim, K. Identification and crystallographic analysis of a new carbohydrate acetylesterase (SmAcE1) from Sinorhizobium meliloti (2018), Crystals, 8, 12 .
[Watanabe 2015] Watanabe, M.; Fukada, H.; Inoue, H.; Ishikawa, K. Crystal structure of an acetylesterase from Talaromyces cellulolyticus and the importance of a disulfide bond near the active site (2015), FEBS Lett., 589, 1200-1206 .
[Oh 2016] Oh, C.; Ryu, B.H.; An, D.R.; Nguyen, D.D.; Yoo, W.; Kim, T.; Ngo, T.D.; Kim, H.S.; Kim, K.K.; Kim, T.D. Structural and biochemical characterization of an octameric carbohydrate acetylesterase from Sinorhizobium meliloti (2016), FEBS Lett., 590, 1242-1252 .
[Nghi 2015] Nghi, D.; Ullrich, R.; Moritz, F.; Huong, L.; Giap, V.; Chi, D.; Hofrichter, M.; Liers, C. The ascomycete Xylaria polymorpha produces an acetyl esterase that solubilises beech wood material to release water-soluble lignin fragments (2015), J. Korean Soc. Appl. Biol. Chem., 58, 415-421 .
[Jamrichova 2015] Jamrichova, D.; Godany, A.; Urbanikova, L. Optimization of expression conditions of the acetylesterase CE16 from Hypocrea jecorina encoded by a synthetic gene and expressed in Escherichia coli cells (2015), Nova Biotechnol. Chim., 14, 201-211 .
[Wu 2017] Wu, Z.; Chen, J.; Zhang, Z.; Ma, L.; Xu, T.; Yu, H.; Zhang, Q.; Chen, Y. Development of Escherichia coli strain with enhanced enzymatic activity of acetyl esterase using a strategy of tandem repetitive promoters (2017), Waste Biomass Valor., 8, 2339-2348 .
[Wu 2018] Wu, Z.; Chen, J.; Zhang, Z.; Ma, L.; Xu, T.; Yu, H.; Zhang, Q.; Chen, Y. Overexpression of Escherichia coli acetyl esterase using a strategy of multi-copy promoters (2018), Waste Biomass Valor., 9, 561-570 .